MNXR186986: glucosamine-phosphate N-acetyltransferase

Reaction: alpha-D-glucosamine 6-phosphate + acetyl-CoA = CoA
Not balanced or not checked.
Compounds:
- alpha-D-glucosamine 6-phosphate (MNXM1104065; chebi:75989), C6H13NO8P, charge -1, SMILES [NH3+][C@@H]1[C@@H](O)[C@H](O)[C@@H](COP(=O)([O-])[O-])O[C@@H]1O
- acetyl-CoA (MNXM1104266; chebi:57288), C23H34N7O17P3S, charge -4, SMILES CC(=O)SCCNC(=O)CCNC(=O)[C@H](O)C(C)(C)COP(=O)([O-])OP(=O)([O-])OC[C@H]1O[C@@H](N2C=NC3=C2N=CN=C3N)[C@H](O)[C@@H]1OP(=O)([O-])[O-]
- CoA (MNXM727276; chebi:57287), C21H32N7O16P3S, charge -4, SMILES CC(C)(COP(=O)([O-])OP(=O)([O-])OC[C@H]1O[C@@H](N2C=NC3=C2N=CN=C3N)[C@H](O)[C@@H]1OP(=O)([O-])[O-])[C@@H](O)C(=O)NCCC(=O)NCCS
EC numbers: 2.3.1.4 (glucosamine-phosphate N-acetyltransferase)

The same reaction in each source database:
- ModelSEED rxn46643: Acetyl-CoA + D-Glucosamine phosphate = CoA + H+
